2S-Hydroxytetradecanoate (cpd09612) in ModelSEED biochemistry

formula C14H27O3, charge -1, mass 243.0; SMILES CCCCCCCCCCCC[C@H](O)C(=O)[O-]; InChIKey JYZJYKOZGGEXSX-ZDUSSCGKSA-M

Synonyms: (2S)-2-hydroxymyristate; (2S)-2-hydroxytetradecanoate; (2S)-2-hydroxytetradecanoate(1-); (2S)-hydroxytetradecanoate; (S)-2-hydroxymyristate; (S)-2-hydroxytetradecanoate; 2-hydroxy myristic acid; 2-hydroxymyristate

KEGG C13790; MetaCyc CPD-8471; ChEBI 85637

Formed in:
- H2O2 + Myristic acid => H2O + 2S-Hydroxytetradecanoate (rxn52204)
Consumed in:
- NADPH + 2S-Hydroxytetradecanoate => H2O + NADP + 10 H+ + 4,9-dimethyldodeca-2,4,6,8,10-pentaene-1,12-dial (rxn36508, EC 1.2.1.5)
- NADH + 2S-Hydroxytetradecanoate => H2O + NAD + 10 H+ + 4,9-dimethyldodeca-2,4,6,8,10-pentaene-1,12-dial (rxn36509, EC 1.2.1.5)